Lysergic acid diethylamide
KEGG compound C07542
Also called: LSD; Lysergide

Properties
* Formula: C20H25N3O
* Exact mass: 323.1998
* Mol weight: 323.43

Classification
* Phytochemical compounds > Alkaloids > Alkaloids derived from tryptophan and anthranilic acid > Indole alkaloids
* Narcotics and psychotropics in Japan [br08308.html] > Narcotics by Cabinet Order Article 1 (163 substances)

Cross-references
* CAS: 50-37-3
* PubChem: 9745
* ChEBI: 182684 6605
* PDB-CCD: 7LD[PDBj]
* NIKKAJI: J9.239H
